Complex: Sos1-Abi1-Eps8 complex
Species: Mus musculus
Database: CORUM
Description: The authors propose a model in which Eps8 mediates the transfer of signals between Ras and Rac, by forming a complex with E3b1 and Sos1.
Functions: small GTPase mediated signal transduction
Purification: coimmunoprecipitation
Reference: PMID 10499589

Subunits (3):
- Abi1 (abl interactor 1): Abl interactor 1
- Eps8 (EGFR pathway substrate 8): Epidermal growth factor receptor kinase substrate 8
- Sos1 (SOS Ras/Rac guanine nucleotide exchange factor 1): Son of sevenless homolog 1
